2,4,5-trichlorophenol
Danio rerio, Comparative Toxicogenomics Database, MeSH C009534

Interactions in context:
- 2,4,5-trichlorophenol binds to and results in increased activity of AR protein (PMID 33049310)
- 2,4,5-trichlorophenol binds to and results in increased activity of ESR1 protein (PMID 33049310)
- 2,4,5-trichlorophenol binds to and results in increased activity of ESR2A protein (PMID 33049310)
- 2,4,5-trichlorophenol binds to and results in increased activity of ESR2B protein (PMID 33049310)
- 2,4,5-trichlorophenol binds to and results in increased activity of THRB protein (PMID 33049310)
